Reaction: (2E)-butenoyl-CoA + H2O = 3-hydroxybutanoyl-CoA
Mass and charge balanced.

The same reaction in each source database:
- KEGG: Crotonoyl-CoA + H2O <=> 3-Hydroxybutanoyl-CoA
- Rhea: 3-hydroxybutanoyl-CoA = (2E)-butenoyl-CoA + H2O
- ModelSEED: H2O + Crotonyl-CoA = 3-Hydroxybutanoyl-CoA
- ModelSEED: 3-Hydroxybutanoyl-CoA = H2O + Crotonyl-CoA

Names: R05595; (3R)-3-hydroxyacyl-CoA hydro-lyase; (3R)-3-hydroxybutanoyl-CoA hydro-lyase; (3R)-3-hydroxybutanoyl-CoA hydro-lyase (crotonoyl-CoA-forming); 2-enoyl-CoA hydratase 2; 3-Hydroxybutyryl-CoA-hydratase; 3-hydroxybutyryl-CoA dehydratase; 3_Hydroxybutyryl_CoA_hydratase; AtECH2; Crotonase; D-3-hydroxyacyl-CoA hydro-lyase; D-3-hydroxybutyryl coenzyme A dehydratase; D-3-hydroxybutyryl-CoA dehydratase; D-specific 2-trans-enoyl-CoA hydratase; ECH2; MFE-2; MaoC; PhaJAc; enoyl coenzyme A hydrase (D); enoyl-CoA hydratase 2; 3-HYDROXBUTYRYL-COA-DEHYDRATASE-RXN.m; RXN-7699.x.metaexp.CPD-650_CROTONYL-COA; enoyl-CoA hydratase
EC numbers: 4.2.1.119 (enoyl-CoA hydratase 2); 4.2.1.17 (enoyl-CoA hydratase); 4.2.1.55 (3-hydroxybutyryl-CoA dehydratase)
Source identifiers: KEGG R05595, Rhea 45584, ModelSEED rxn03874, ModelSEED rxn27538, ModelSEED rxn32636
MetaNetX MNXR197863
